Reaction: S-adenosyl-L-homocysteine (MNXM1102167) + 5'-deoxyadenosine (MNXM1103313) + L-methionine (MNXM738804) + Acceptor (MNXM8975) + an unsulfurated [sulfur carrier] (MNXM96151) + 2-(methylsulfanyl)-N6-prenyladenosine37 in tRNA (MNXM96316) = 2 S-adenosyl-L-methionine (MNXM1363767) + a sulfurated [sulfur carrier] (MNXM162398) + a reduced two electron carrier (MNXM36) + N-6-isopentyl adenosine-37 tRNA (MNXM577147)
Not balanced or not checked.
Compounds:
- S-adenosyl-L-homocysteine (MNXM1102167; chebi:57856), C14H20N6O5S, charge 0, SMILES NC1=NC=NC2=C1N=CN2[C@@H]1O[C@H](CSCC[C@H]([NH3+])C(=O)[O-])[C@@H](O)[C@H]1O
- 5'-deoxyadenosine (MNXM1103313; chebi:17319), C10H13N5O3, charge 0, SMILES C[C@H]1O[C@@H](N2C=NC3=C2N=CN=C3N)[C@H](O)[C@@H]1O
- L-methionine (MNXM738804; chebi:57844), C5H11NO2S, charge 0, SMILES CSCC[C@H]([NH3+])C(=O)[O-]
- Acceptor (MNXM8975; keggC:C00028)
- an unsulfurated [sulfur carrier] (MNXM96151; metacycM:Unsulfurated-Sulfur-Acceptors), H4*, charge 0, SMILES [H][*]([H])([H])[H]
- 2-(methylsulfanyl)-N6-prenyladenosine37 in tRNA (MNXM96316; metacycM:CPD-11592), C16H21N5O10P2S*2, charge -2, SMILES [*]OP(=O)([O-])OC[C@H]1O[C@@H](N2C=NC3=C(NCC=C(C)C)N=C(SC)N=C32)[C@H](O)[C@@H]1OP(=O)([O-])O[*]
- S-adenosyl-L-methionine (MNXM1363767; chebi:59789), C15H23N6O5S, charge 1, SMILES C[S+](CC[C@H]([NH3+])C(=O)[O-])C[C@H]1O[C@@H](N2C=NC3=C2N=CN=C3N)[C@H](O)[C@@H]1O
- a sulfurated [sulfur carrier] (MNXM162398; metacycM:Sulfurated-Sulfur-Acceptors), H4S*, charge 0, SMILES [H]S[*]([H])([H])[H]
- a reduced two electron carrier (MNXM36; metacycM:Donor-H2), H4*, charge 0, SMILES [H][*]([H])([H])[H]
- N-6-isopentyl adenosine-37 tRNA (MNXM577147; seedM:cpd27554), C15H19N5O10P2*2, charge -2, SMILES [*]OP(=O)([O-])OC[C@H]1O[C@@H](N2C=NC3=C(NCC=C(C)C)N=CN=C32)[C@H](O)[C@@H]1OP(=O)([O-])O[*]

The same reaction in each source database:
- ModelSEED: 2 S-Adenosyl-L-methionine + Donor-H2 + N-6-isopentyl adenosine-37 tRNA + Sulfurated-Sulfur-Acceptors = S-Adenosyl-homocysteine + L-Methionine + 2 H+ + 5'-Deoxyadenosine + Acceptor + ms2i6A + Unsulfurated-Sulfur-Acceptors

Names: tRNA-2-methylthio-N(6)-dimethylallyladenosine synthase
EC numbers: 2.8.4.3 (tRNA-2-methylthio-N(6)-dimethylallyladenosine synthase)
Source identifiers: ModelSEED rxn45948
MetaNetX MNXR186600
